Left side:
- chermesin D methyl ester: CHEBI:167691; formula C26H36O5, charge 0; SMILES COC(=O)C1=C(C)[C@@]2(C)C[C@]3(OC2=C(C)C1=O)[C@@H](C)CC[C@H]1C(C)(C)C(=O)CC[C@@]13C
- AH2 [hydrogen donor]: CHEBI:17499; formula H2R, charge 0; SMILES [H]*[H]
Right side:
- asnovolin J: CHEBI:167683; formula C26H38O5, charge 0; SMILES COC(=O)[C@@H]1C(=O)C(C)=C2O[C@@]3(C[C@]2(C)[C@H]1C)[C@@H](C)CC[C@H]1C(C)(C)C(=O)CC[C@@]13C
- A [hydrogen acceptor]: CHEBI:13193; formula R, charge 0; SMILES *
Reaction SMILES (left to right): [H][C@@]12CC[C@H](C)[C@@]3(C[C@]4(C)C(C)=C(C(=O)OC)C(=O)C(C)=C4O3)[C@@]1(C)CCC(=O)C2(C)C.[H]*[H]>>[H][C@@]1(C(=O)OC)C(=O)C(C)=C2O[C@@]3(C[C@]2(C)[C@H]1C)[C@@H](C)CC[C@@]1([H])C(C)(C)C(=O)CC[C@]31C.*
Status: approved, chemically balanced.

Enzymes curated in Swiss-Prot (1 proteins, 1 organisms):
- Aspergillus novofumigatus (strain IBT 16806): nvfM, Asnovolin J 5',6'-dehydrogenase nvfM (A0A2I1BSW0; physiological direction left-to-right; experimental; PMID:29968715)

Literature: PMID:29968715

These participants make up RHEA:67068: chermesin D methyl ester + AH2 = asnovolin J + A
